Target: ITPK1
Organism: Homo sapiens
Identifier: Q13572
Protein name: Inositol-tetrakisphosphate 1-kinase

Regulation collected from pathway and interaction resources:
- AR (Androgen receptor) regulates transcription of ITPK1 [HTRIdb; PMID 20610535]
- GATA3 (Trans-acting T-cell-specific transcription factor GATA-3) induces transcription of ITPK1 [DoRothEA-A, HTRI, HTRIdb, PAZAR, DoRothEA confidence A; PMID 19559773]
- Binding partners, no direction known: TRAF2 [HPRD, SPIKE; PMID 16189514, 16713569]

Intercellular roles and location: intracellular